A drug

Properties
  Formula: C15H24N2O4S
  Exact mass: 328.1457
  Mol weight: 328.43

Efficacy
  Neuroleptic, Dopamine D2 receptor antagonist

Targets
  DRD2

Pathways of the targets
  Neuroactive ligand-receptor interaction (hsa04080)
  Dopaminergic synapse (hsa04728)

Interactions
  Drug interaction

Class
  Neuropsychiatric agent
  DG01478  Dopamine antagonist
  DG01474  Dopamine D2-receptor antagonist
  DG03200  Antipsychotic agent
  DG01941  Benzamide antipsychotic

Name of this drug: Tiapride (INN)
KEGG drug D08590
Also called: Tiapridal (TN)

Classification
  Anatomical Therapeutic Chemical (ATC) classification > N NERVOUS SYSTEM > N05 PSYCHOLEPTICS > N05A ANTIPSYCHOTICS > N05AL Benzamides > N05AL03 Tiapride
  Drug groups > Neuropsychiatric agent > DG01478  Dopamine antagonist > DG01474  Dopamine D2-receptor antagonist > DG00901  Tiapride
  Drug groups > Neuropsychiatric agent > DG03200  Antipsychotic agent > DG01941  Benzamide antipsychotic > DG00901  Tiapride
  Target-based classification of drugs > G Protein-coupled receptors > Rhodopsin family > Dopamine > DRD2

Comment
  Benzamide derivative
  ATC code: N05AL03
  Chemical structure group: DG00901
  Product (DG00901): D01522<JP>

Cross-references
  CAS: 51012-32-9
  PubChem: 96025274
  LigandBox: D08590
  NIKKAJI: J11.205D
